4 oxidized [4Fe-4S]-[ferredoxin] + taurine + 2 H2O = 4 reduced [4Fe-4S]-[ferredoxin] + sulfite + glycine + 6 H(+)
Rhea reaction RHEA:80087

Left side:
- 4 x oxidized [4Fe-4S]-[ferredoxin]: GENERIC:18797; reactive part [4Fe-4S](2+) cluster (CHEBI:33722)
- taurine [taurine zwitterion]: CHEBI:507393; formula C2H7NO3S, charge 0; SMILES [NH3+]CCS(=O)(=O)[O-]
- 2 x H2O [water]: CHEBI:15377; formula H2O, charge 0; SMILES O
Right side:
- 4 x reduced [4Fe-4S]-[ferredoxin]: GENERIC:18798; reactive part [4Fe-4S](1+) cluster (CHEBI:33723)
- sulfite: CHEBI:17359; formula O3S, charge -2; SMILES O=S([O-])[O-]
- glycine [glycine zwitterion]: CHEBI:57305; formula C2H5NO2, charge 0; SMILES [NH3+]CC(=O)[O-]
- 6 x H(+) [hydron]: CHEBI:15378; formula H, charge 1; SMILES [H+]
Reaction SMILES (left to right): [SH]12[Fe]3[SH]4[Fe]1[SH]1[Fe+]2[SH]3[Fe+]41.[SH]12[Fe]3[SH]4[Fe]1[SH]1[Fe+]2[SH]3[Fe+]41.[SH]12[Fe]3[SH]4[Fe]1[SH]1[Fe+]2[SH]3[Fe+]41.[SH]12[Fe]3[SH]4[Fe]1[SH]1[Fe+]2[SH]3[Fe+]41.[NH3+]CCS(=O)(=O)[O-].[H]O[H].[H]O[H]>>[SH]12[Fe]3[SH]4[Fe]1[SH]1[Fe]2[SH]3[Fe+]41.[SH]12[Fe]3[SH]4[Fe]1[SH]1[Fe]2[SH]3[Fe+]41.[SH]12[Fe]3[SH]4[Fe]1[SH]1[Fe]2[SH]3[Fe+]41.[SH]12[Fe]3[SH]4[Fe]1[SH]1[Fe]2[SH]3[Fe+]41.O=S([O-])[O-].[NH3+]CC(=O)[O-].[H+].[H+].[H+].[H+].[H+].[H+]
Status: approved, chemically balanced.
Cross-references: MetaCyc RXN-24529
Comment: Multi-step reaction: RHEA:80635 and RHEA:80639
Specific form of: an aliphatic sulfonate + 4 oxidized [4Fe-4S]-[ferredoxin] + 2 H2O = 4 reduced [4Fe-4S]-[ferredoxin] + a carboxylate + sulfite + 6 H(+) (RHEA:80643)

Enzymes curated in Swiss-Prot (1 proteins, 1 organisms):
- Pyrococcus furiosus (strain ATCC 43587 / DSM 3638 / JCM 8422 / Vc1): wor5, Aliphatic sulfonate oxidoreductase, WOR-like subunit (E7FHH1; experimental; PMID:36269456)

Literature: PMID:36269456
